ModelSEED biochemistry: compounds

Coumestrol diacetate (cpd10789): formula C19H12O7, charge 0, mass 352.0; SMILES CC(=O)Oc1ccc2c(c1)oc(=O)c1c3ccc(OC(C)=O)cc3oc21; InChIKey AHOLUZZXIVWXQQ-UHFFFAOYSA-N; synonyms 3,9-Diacetoxy-6H-benzofuro[3,2-c][1]benzopyran-6-one; KEGG C15095
GV 150013X (cpd10790): formula C33H33N4O3, charge -1, mass 534.0; SMILES O=C(Nc1ccccc1)N[C-]1C(=O)N(CC23CC4CC(CC(C4)C2)C3)c2ccccc2N(c2ccccc2)C1=O; InChIKey CFTCHPATYHJUNN-UHFFFAOYSA-N; synonyms N-Phenyl-N'-[(3R)-2,3,4,5-tetrahydro-2,4-dioxo-1-phenyl-5- (tricyclo[3.3.1.13,7]dec-1-ylmethyl)-1H-1,5-benzodiazepin-3-yl]urea; N-Phenyl-N'-[(3R)-2,3,4,5-tetrahydro-2,4-dioxo-1-phenyl-5-(tricyclo[3.3.1.13,7]dec-1-ylmethyl)-1H-1,5-benzodiazepin-3-yl]urea; KEGG C15096
Androst-5-ene-3beta,17beta,19-triol (cpd10791): formula C19H30O3, charge 0, mass 306.0; SMILES C[C@]12CC[C@H]3[C@@H](CC=C4C[C@@H](O)CC[C@@]43CO)[C@@H]1CC[C@@H]2O; InChIKey KPTQFNUKAKVGSS-ACJJDMNUSA-N; KEGG C15097
21-Fluoro-11beta-hydroxyprogesterone (cpd10792): formula C21H29FO3, charge 0, mass 348.0; SMILES C[C@]12C[C@H](O)[C@H]3[C@@H](CC=C4CC(=O)CC[C@@]43C)[C@@H]1CC[C@@H]2C(=O)CF; InChIKey QUTUTBPGSDSTAI-HJTSIMOOSA-N; synonyms 21-Fluoro-11beta-hydroxypregn-4-ene-3,20-dione; KEGG C15098
2alpha,17alpha-Dimethyldihydrotestosterone (cpd10793): formula C21H34O2, charge 0, mass 318.0; SMILES C[C@@H]1C[C@@]2(C)[C@@H](CC[C@@H]3[C@@H]2CC[C@@]2(C)[C@H]3CC[C@]2(C)O)CC1=O; InChIKey QCWCXSMWLJFBNM-FOVYBZIDSA-N; synonyms 17beta-Hydroxy-2alpha,17-dimethyl-5alpha-androstan-3-one; Methasterone; Superdrol; methasteron; methasterone; KEGG C15099; MetaCyc CPD-15552
4',6-Dihydroxy-5,7-dimethoxyflavone (cpd10794): formula C17H14O6, charge 0, mass 314.0; SMILES COc1cc2oc(-c3ccc(O)cc3)cc(=O)c2c(OC)c1O; InChIKey NFSSFGJGSUAWLF-UHFFFAOYSA-N; synonyms 6-Hydroxy-2-(4-hydroxyphenyl)-5,7-dimethoxy-4H-1-benzopyran-4-one; KEGG C15100
17-Methyl-5-alpha-androst-2-en-17-beta-ol (cpd10795): formula C20H32O, charge 0, mass 288.0; SMILES C[C@]12CC=CC[C@@H]1CC[C@@H]1[C@@H]2CC[C@@]2(C)[C@H]1CC[C@]2(C)O; InChIKey FRVHJVATKMIOPQ-PAPWGAKMSA-N; KEGG C15101
1,2,3,4-Tetrahydro-4-oxo-1-naphthoic acid (cpd10796): formula C11H9O3, charge -1, mass 189.0; SMILES O=C1CCC(C(=O)[O-])c2ccccc21; InChIKey KTWAOLHYZNAOLN-UHFFFAOYSA-M; KEGG C15102
11alpha,17beta-Dihydroxy-1,4-androstadien-3-one (cpd10797): formula C19H26O3, charge 0, mass 302.0; SMILES C[C@]12C[C@@H](O)[C@H]3[C@@H](CC=C4CC(=O)C=C[C@@]43C)[C@@H]1CC[C@@H]2O; InChIKey MQUNBJZRNNYMPY-RUOITVIXSA-N; KEGG C15103
LY-202769 (cpd10798): formula C27H24ClN3O2, charge 0, mass 457.0; SMILES CC(C)Oc1cccc(-n2c(CCc3c[nH]c4ccc(Cl)cc34)nc3ccccc3c2=O)c1; InChIKey DWDPCGQQNLAFEN-UHFFFAOYSA-N; synonyms 2-[2-(5-Chloro-1H-indol-3-yl)ethyl]-3-[3-(1-methylethoxy)phenyl]- 4(3H)-quinazolinone; 2-[2-(5-Chloro-1H-indol-3-yl)ethyl]-3-[3-(1-methylethoxy)phenyl]-4(3H)-quinazolinone; KEGG C15104
9-Fluoro-16alpha-hydroxyandrost-4-ene-3,11,17-trione (cpd10799): formula C19H23FO4, charge 0, mass 334.0; SMILES C[C@]12CCC(=O)C=C1CC[C@H]1[C@@H]3C[C@@H](O)C(=O)[C@@]3(C)CC(=O)[C@@]12F; InChIKey IASWIBHERBRGSC-MCRQTLMJSA-N; KEGG C15105
3-Oxopregn-4-ene-20beta-carboxaldehyde dioxime (cpd10800): formula C22H34N2O2, charge 0, mass 358.0; SMILES C[C@@H](/C=N/O)[C@H]1CC[C@H]2[C@@H]3CCC4=C/C(=N/O)CC[C@]4(C)[C@H]3CC[C@]12C; InChIKey LPFFRMGUWCHBIL-YMTOYBDESA-N; KEGG C15106
3-Methoxyestra-1,3,5(10),16-tetraene (cpd10801): formula C19H24O, charge 0, mass 268.0; SMILES COc1ccc2c(c1)CC[C@@H]1[C@@H]2CC[C@]2(C)C=CC[C@@H]12; InChIKey HDBRXSVHQAGDAZ-YRXWBPOGSA-N; KEGG C15107
6alpha,17alpha-Dimethyltestosterone (cpd10802): formula C21H32O2, charge 0, mass 316.0; SMILES C[C@H]1C[C@@H]2[C@H](CC[C@@]3(C)[C@H]2CC[C@]3(C)O)[C@@]2(C)CCC(=O)C=C12; InChIKey VIOHBAKRYSSFFE-YQVBJQERSA-N; synonyms 17beta-Hydroxy-6alpha,17-dimethylandrost-4-en-3-one; KEGG C15108
6-Hydroxy-2-(4-hydroxyphenyl)-3-benzofuranyl methyl ketone (cpd10804): formula C16H12O4, charge 0, mass 268.0; SMILES CC(=O)c1c(-c2ccc(O)cc2)oc2cc(O)ccc12; InChIKey PMGWXIYBUNWUGY-UHFFFAOYSA-N; synonyms 1-[6-Hydroxy-2-(4-hydroxyphenyl)-1-benzofuran-3-yl]ethanone; KEGG C15110
2-(4-Hydroxyphenyl)-3-benzofuranyl methyl ketone (cpd10805): formula C16H12O3, charge 0, mass 252.0; SMILES CC(=O)c1c(-c2ccc(O)cc2)oc2ccccc12; InChIKey CUTLWGKWIWWQBH-UHFFFAOYSA-N; synonyms 1-[2-(4-Hydroxyphenyl)-1-benzofuran-3-yl]ethanone; KEGG C15111
4,4-Difluoro-17beta-hydroxyandrost-5-en-3-one propionate (cpd10806): formula C22H30F2O3, charge 0, mass 380.0; SMILES CCC(=O)O[C@H]1CC[C@H]2[C@@H]3CC=C4C(F)(F)C(=O)CC[C@]4(C)[C@H]3CC[C@]12C; InChIKey DKDJANJTCFHPPK-KUJXMBTLSA-N; KEGG C15112
9-Fluoro-11beta,17beta-dihydroxy-2,17-dimethylandrost-4-en-3-one (cpd10807): formula C21H31FO3, charge 0, mass 350.0; SMILES CC1C[C@@]2(C)C(=CC1=O)CC[C@H]1[C@@H]3CC[C@](C)(O)[C@@]3(C)C[C@H](O)[C@@]12F; InChIKey ZVKKSLFHXTYQQE-BEEPJJAKSA-N; KEGG C15113
3-Methoxy-5,10-seco-5,19-cycloandrosta-1(10),2,4-trien-17-one (cpd10808): formula C20H26O2, charge 0, mass 298.0; SMILES COC1=CC=C2CC(=C1)CC[C@@H]1[C@@H]2CC[C@]2(C)C(=O)CC[C@@H]12; InChIKey FBRCEPPRCFBOKU-XSYGEPLQSA-N; synonyms 3-Methoxy-5,19-cyclo-5,10-secoandrosta-1(10),2,4-trien-17-one; KEGG C15114
11beta-Hydroxy-6alpha,11-dimethylprogesterone (cpd10809): formula C23H34O3, charge 0, mass 358.0; SMILES CC(=O)[C@H]1CC[C@H]2[C@@H]3C[C@H](C)C4=CC(=O)CC[C@]4(C)[C@H]3[C@@](C)(O)C[C@]12C; InChIKey NVFLFMSIUUPFBG-XMYKTDNUSA-N; synonyms 11beta-Hydroxy-6alpha,11-dimethylpregn-4-ene-3,20-dione; KEGG C15115
2alpha-Methylprogesterone (cpd10810): formula C22H32O2, charge 0, mass 328.0; SMILES CC(=O)[C@H]1CC[C@H]2[C@@H]3CC=C4CC(=O)[C@H](C)C[C@]4(C)[C@H]3CC[C@]12C; InChIKey SQOYVNAYCKONSM-YJIAGASKSA-N; synonyms 2alpha-Methylpregn-4-ene-3,20-dione; KEGG C15116
3-Methyl-19-nor-17alpha-pregna-1,3,5(10)-trien-17-ol (cpd10811): formula C21H30O, charge 0, mass 298.0; SMILES CC[C@]1(O)CC[C@H]2[C@@H]3CCc4cc(C)ccc4[C@H]3CC[C@@]21C; InChIKey VOJSXGZKQUZFCX-MJCUULBUSA-N; KEGG C15117
4',5,6,7-Tetramethoxyflavanone (cpd10812): formula C19H20O6, charge 0, mass 344.0; SMILES COc1ccc(C2CC(=O)c3c(cc(OC)c(OC)c3OC)O2)cc1; InChIKey AENXIAWIJGWYCP-UHFFFAOYSA-N; synonyms 2,3-Dihydro-2-(4-methoxyphenyl)-5,6,7-trimethoxy-4H-1-benzopyran-4- one; 2,3-Dihydro-2-(4-methoxyphenyl)-5,6,7-trimethoxy-4H-1-benzopyran-4-one; KEGG C15118
B-Norcholest-4-en-3-one (cpd10813): formula C26H42O, charge 0, mass 370.0; SMILES CC(C)CCC[C@@H](C)[C@H]1CC[C@H]2[C@@H]3C=C4CC(=O)CC[C@]4(C)[C@H]3CC[C@]12C; InChIKey QLEZMBGCBVZJRE-GHSKVMHMSA-N; KEGG C15119
alpha-(p-Methoxyphenyl)-4-pyridineacrylic acid (cpd10814): formula C15H12NO3, charge -1, mass 254.0; SMILES COc1ccc(/C(=C/c2ccncc2)C(=O)[O-])cc1; InChIKey GLTRDQKNZSPRHQ-UVTDQMKNSA-M; KEGG C15120
alpha-(p-Methoxyphenyl)-2-pyridineacrylonitrile (cpd10815): formula C15H12N2O, charge 0, mass 236.0; SMILES COc1ccc(/C(C#N)=C/c2ccccn2)cc1; InChIKey CJMIMAFVXQSAKG-JLHYYAGUSA-N; KEGG C15121
alpha-(p-Methoxyphenyl)-6-methyl-2-pyridineacrylic acid (cpd10816): formula C16H14NO3, charge -1, mass 268.0; SMILES COc1ccc(/C(=C/c2cccc(C)n2)C(=O)[O-])cc1; InChIKey DXKRVBFWTXQSNQ-GDNBJRDFSA-M; KEGG C15122
1,1-Dichloro-2,2-diphenylethane (cpd10817): formula C14H12Cl2, charge 0, mass 250.0; SMILES ClC(Cl)C(c1ccccc1)c1ccccc1; InChIKey FVMUDWLRSAABPN-UHFFFAOYSA-N; KEGG C15123
3-Methoxy-D-homoestra-1,3,5(10),8-tetraen-17a-one (cpd10818): formula C20H24O2, charge 0, mass 296.0; SMILES COc1ccc2c(c1)CCC1=C2CC[C@]2(C)C(=O)CCC[C@@H]12; InChIKey CDCUHRTZLOKMFC-ICSRJNTNSA-N; KEGG C15124
N-Methyl-N-phenylcyclohexanemethylamine (cpd10819): formula C14H21N, charge 0, mass 203.0; SMILES CN(CC1CCCCC1)c1ccccc1; InChIKey LXWDTQVXKREAHM-UHFFFAOYSA-N; synonyms N-(Cyclohexylmethyl)-N-methylbenzenamine; KEGG C15125
2,17beta-Dihydroxy-17-methylandrosta-1,4-dien-3-one (cpd10820): formula C20H28O3, charge 0, mass 316.0; SMILES C[C@]12CC(=O)C(=O)C=C1CC[C@@H]1[C@@H]2CC[C@@]2(C)[C@H]1CC[C@]2(C)O; InChIKey FGTXISRRKAWTCP-LUCRAQOWSA-N; KEGG C15126
6alpha-Fluoroprogesterone (cpd10821): formula C21H29FO2, charge 0, mass 332.0; SMILES CC(=O)[C@H]1CC[C@H]2[C@@H]3C[C@H](F)C4=CC(=O)CC[C@]4(C)[C@H]3CC[C@]12C; InChIKey UZROOFLUFHWOJQ-ADDDSGAWSA-N; synonyms 6alpha-Fluoropregn-4-ene-3,20-dione; KEGG C15127
1'H-5alpha-Androst-2-eno[3,2-b]indol-17beta-ol (cpd10822): formula C25H33NO, charge 0, mass 363.0; SMILES C[C@]12Cc3c([nH]c4ccccc34)C[C@@H]1CC[C@@H]1[C@@H]2CC[C@]2(C)[C@@H](O)CC[C@@H]12; InChIKey XAPHYNIJAGNNNA-YFTOQCAPSA-N; KEGG C15128
2-Hydroxy-3-deoxyestradiol (cpd10823): formula C18H24O2, charge 0, mass 272.0; SMILES C[C@]12CC[C@@H]3c4cc(O)ccc4CC[C@H]3[C@@H]1CC[C@@H]2O; InChIKey YEOSPIFUAAHCPK-YFUQURRKSA-N; synonyms Estra-1,3,5(10)-triene-2,17beta-diol; KEGG C15129
6beta,19-Epoxypregn-4-ene-3,20-dione (cpd10824): formula C21H28O3, charge 0, mass 328.0; SMILES CC(=O)[C@H]1CC[C@H]2[C@@H]3C[C@H]4OC[C@@]5(CCC(=O)C=C45)[C@H]3CC[C@]12C; InChIKey OPWRVUYZIIWQJW-WEEZVYGMSA-N; KEGG C15130
2,5-Dimethoxystilbene (cpd10825): formula C16H16O2, charge 0, mass 240.0; SMILES COc1ccc(OC)c(/C=C/c2ccccc2)c1; InChIKey KUPZMZKMMSWRSG-CMDGGOBGSA-N; synonyms 1,4-Dimethoxy-2-(2-phenylethenyl)benzene; KEGG C15131
11alpha,12alpha-Epoxy-5beta-pregnane-3,20-dione (cpd10826): formula C21H30O3, charge 0, mass 330.0; SMILES CC(=O)[C@H]1CC[C@H]2[C@@H]3CC[C@@H]4CC(=O)CC[C@]4(C)[C@H]3[C@@H]3O[C@@H]3[C@]12C; InChIKey ZUTUSHGUIOPVJS-UICWUCEBSA-N; KEGG C15132
4-Methyl-4-aza-5-pregnene-3,20-dione (cpd10827): formula C21H31NO2, charge 0, mass 329.0; SMILES CC(=O)[C@H]1CC[C@H]2[C@@H]3CC=C4N(C)C(=O)CC[C@]4(C)[C@H]3CC[C@]12C; InChIKey HQWPPVLSHLFTDY-HGUQNLGYSA-N; KEGG C15133
3-(1,2,3,4-Tetrahydro-6-hydroxy-2-naphthyl)cyclopentanone (cpd10828): formula C15H18O2, charge 0, mass 230.0; SMILES O=C1CCC(C2CCc3cc(O)ccc3C2)C1; InChIKey FHYIFXKLWBYONC-UHFFFAOYSA-N; KEGG C15134
3beta-Hydroxy-17-oxoandrost-5-en-19-al acetate (cpd10829): formula C21H28O4, charge 0, mass 344.0; SMILES CC(=O)O[C@H]1CC[C@@]2(C=O)C(=CC[C@@H]3[C@@H]2CC[C@]2(C)C(=O)CC[C@@H]32)C1; InChIKey OJRZFJGEWPAMMR-JPRZGNOKSA-N; KEGG C15135
Isoandrololactone (cpd10830): formula C19H30O3, charge 0, mass 306.0; SMILES C[C@]12CC[C@H](O)C[C@@H]1CC[C@@H]1[C@@H]2CC[C@]2(C)OC(=O)CC[C@@H]12; InChIKey SZKJPNYYJWKGMH-BECBKZTQSA-N; synonyms 3beta-Hydroxy-D-homo-17a-oxa-5alpha-androstan-17-one; KEGG C15136
17beta-Hydroxy-2alpha-(hydroxymethyl)-17-methyl-5alpha-androstan-3- one (cpd10831): formula C21H34O3, charge 0, mass 334.0; SMILES C[C@]12C[C@@H](CO)C(=O)C[C@@H]1CC[C@@H]1[C@@H]2CC[C@@]2(C)[C@H]1CC[C@]2(C)O; InChIKey GGRVPLDBVRRQSR-NWIHUDFTSA-N; synonyms 17beta-Hydroxy-2alpha-(hydroxymethyl)-17-methyl-5alpha-androstan-3-one; KEGG C15137
17beta-Methoxyandrost-5-ene-3beta,16beta-diol (cpd10832): formula C20H32O3, charge 0, mass 320.0; SMILES CO[C@H]1[C@@H](O)C[C@H]2[C@@H]3CC=C4C[C@@H](O)CC[C@]4(C)[C@H]3CC[C@@]21C; InChIKey KQNNECHJCBGGIY-RGJFDMQWSA-N; KEGG C15138
D-Homo-17a-oxa-5alpha-androstan-3beta-ol acetate (cpd10833): formula C21H34O3, charge 0, mass 334.0; SMILES CC(=O)O[C@H]1CC[C@@]2(C)[C@@H](CC[C@@H]3[C@@H]2CC[C@]2(C)OCCC[C@@H]32)C1; InChIKey WIXLMLSHJRVECU-YQUGOWONSA-N; KEGG C15139
3,3-Difluoro-17-methyl-5alpha-androstan-17beta-ol (cpd10834): formula C20H32F2O, charge 0, mass 326.0; SMILES C[C@]12CCC(F)(F)C[C@@H]1CC[C@@H]1[C@@H]2CC[C@@]2(C)[C@H]1CC[C@]2(C)O; InChIKey CFOLMZDQBCZMCT-PHFHYRSDSA-N; KEGG C15140
N-(Phenylmethyl)-N-methyl-2-pyridinamine (cpd10835): formula C13H14N2, charge 0, mass 198.0; SMILES CN(Cc1ccccc1)c1ccccn1; InChIKey RVIFMDAMYNWNJV-UHFFFAOYSA-N; KEGG C15141
3-Methoxy-D-homoestra-1,3,5(10),8-tetraen-17abeta-ol (cpd10836): formula C20H26O2, charge 0, mass 298.0; SMILES COc1ccc2c(c1)CCC1=C2CC[C@]2(C)[C@@H](O)CCC[C@@H]12; InChIKey NVNOGUBWHDSNGO-UFYCRDLUSA-N; KEGG C15142
(2-Butylbenzofuran-3-yl)(4-hydroxy-3,5-diiodophenyl)ketone (cpd10837): formula C19H15I2O3, charge -1, mass 545.0; SMILES CCCCc1oc2ccccc2c1C(=O)c1cc(I)c([O-])c(I)c1; InChIKey PNFMEGSMKIHDFZ-UHFFFAOYSA-M; KEGG C15143
16beta,17beta-Dihydroxy-16-methylestr-4-en-3-one (cpd10838): formula C19H28O3, charge 0, mass 304.0; SMILES C[C@]12CC[C@H]3[C@@H](CCC4=CC(=O)CC[C@@H]43)[C@@H]1C[C@](C)(O)[C@@H]2O; InChIKey BKSZWISEIVLVFV-LUMNHQOCSA-N; KEGG C15144